Causal activity model. Organism: Danio rerio.

1. activity of mir125a-1 [mutant phenotype: PMID 31466915]
   part of: negative regulation of angiogenesis [PMID 31466915]

Gene products: mir125a-1

Model: enabled by mir125a-1 Drer